L-methionine biosynthesis via salvage pathway in Pseudomonas aeruginosa (strain UCBPP-PA14)

Class: Amino-acid biosynthesis

Sub-pathway: L-methionine from S-methyl-5-thio-alpha-D-ribose 1-phosphate
Step 1 of 6: Methylthioribose-1-phosphate isomerase, gene mtnA (PA14_23250), UniProt Q02PX5, EC 5.3.1.23
  5-(methylsulfanyl)-alpha-D-ribose 1-phosphate = 5-(methylsulfanyl)-D-ribulose 1-phosphate [RHEA:19989]
  Function: Catalyzes the interconversion of methylthioribose-1-phosphate (MTR-1-P) into methylthioribulose-1-phosphate (MTRu-1-P).
  Evidence for the pathway: by sequence model
Step 2 of 6: Methylthioribulose-1-phosphate dehydratase, gene mtnB (PA14_42740), UniProt Q02KH3, EC 4.2.1.109
  5-(methylsulfanyl)-D-ribulose 1-phosphate = 5-methylsulfanyl-2,3-dioxopentyl phosphate + H2O [RHEA:15549]
  Cofactors: Zn(2+)
  Evidence for the pathway: by sequence model
Step 3 of 6: Enolase-phosphatase E1, gene mtnC (PA14_42720), UniProt Q02KH5, EC 3.1.3.77
  5-methylsulfanyl-2,3-dioxopentyl phosphate + H2O = 1,2-dihydroxy-5-(methylsulfanyl)pent-1-en-3-one + phosphate [RHEA:21700]
  Cofactors: Mg(2+)
  Function: Bifunctional enzyme that catalyzes the enolization of 2,3-diketo-5-methylthiopentyl-1-phosphate (DK-MTP-1-P) into the intermediate 2-hydroxy-3-keto-5-methylthiopentenyl-1-phosphate (HK-MTPenyl-1-P), which is then dephosphorylated to form the acireductone 1,2-dihydroxy-3-keto-5-methylthiopentene (DHK-MTPene).
  Evidence for the pathway: by sequence model
Step 4 of 6: Enolase-phosphatase E1, gene mtnC (PA14_42720), UniProt Q02KH5, EC 3.1.3.77
  5-methylsulfanyl-2,3-dioxopentyl phosphate + H2O = 1,2-dihydroxy-5-(methylsulfanyl)pent-1-en-3-one + phosphate [RHEA:21700]
  Cofactors: Mg(2+)
  Function: Bifunctional enzyme that catalyzes the enolization of 2,3-diketo-5-methylthiopentyl-1-phosphate (DK-MTP-1-P) into the intermediate 2-hydroxy-3-keto-5-methylthiopentenyl-1-phosphate (HK-MTPenyl-1-P), which is then dephosphorylated to form the acireductone 1,2-dihydroxy-3-keto-5-methylthiopentene (DHK-MTPene).
  Evidence for the pathway: by sequence model
Step 5 of 6: Acireductone dioxygenase, gene mtnD (PA14_42730), UniProt Q02KH4, EC 1.13.11.54, 1.13.11.53
  1,2-dihydroxy-5-(methylsulfanyl)pent-1-en-3-one + O2 = 3-(methylsulfanyl)propanoate + CO + formate + 2 H(+) [RHEA:14161]
  1,2-dihydroxy-5-(methylsulfanyl)pent-1-en-3-one + O2 = 4-methylsulfanyl-2-oxobutanoate + formate + 2 H(+) [RHEA:24504]
  Cofactors: Fe(2+), Ni(2+)
  Evidence for the pathway: by sequence model
